Reaction: H2O + Ala-p-nitroanilide <-> Alanine + 4-Nitroaniline (SABIO-RK)

Aspergillus oryzae: Aminopeptidases (EC 3.4.11), lap2 (Q2ULM2). Source: A non-specific aminopeptidase from Aspergillus (PMID 10899618).
  - Ala-p-nitroanilide + H2O => 4-Nitroaniline + Alanine; recombinant; pH 7.5, 21 °C; Km(Ala-p-nitroanilide) 0.0035 M, kcat 0.6833 s^-1, kcat/Km(Ala-p-nitroanilide) 200 M^-1 s^-1
Homo sapiens: leukotriene-A4 hydrolase (EC 3.3.2.6), LTA4H (P09960). Source: Leukotriene A4 hydrolase/aminopeptidase. Glutamate 271 is a catalytic residue with specific roles in two distinct enzyme mechanisms (PMID 11675384).
  - H2O + Ala-p-nitroanilide => Alanine + 4-Nitroaniline; cofactor Zn2+; recombinant; 22 °C; Km(Ala-p-nitroanilide) 0.00305 ± 0.00075 M, kcat 1.485 ± 0.325 s^-1, concentration(Ala-p-nitroanilide) 0.000125 to 0.008 M
Homo sapiens: aminopeptidase B (EC 3.4.11.6), LTA4H (P09960). Source: Leukotriene A4 hydrolase: selective abrogation of leukotriene B4 formation by mutation of aspartic acid 375 (PMID 11917124).
  - H2O + Ala-p-nitroanilide => 4-Nitroaniline + Alanine; rate law Michaelis-Menten; recombinant; pH 8, 23 °C; concentration(Ala-p-nitroanilide) 0.000125 to 0.008 M, Km(Ala-p-nitroanilide) 0.0023 to 0.0038 M, kcat 1.16 to 1.81 s^-1, concentration(unknown compound) 0.01 to 0.2 mg/ml